Caption: Schematic representation of the gene regulatory network controlled by FLC. (A) FLC is a master regulator of flowering that integrates cues from several flowering pathways in Arabidopsis. FLC expression is repressed by the cold-induced vernalization pathway. FLC directly represses the florigen-encoding gene FT and SQUAMOSA PROMOTER BINDING-LIKE PROTEIN 15 (SPL15). SPL15 is additionally post-translationally regulated by the gibberellin pathway via DELLA proteins and at the post-transcriptional level by the ageing pathway via miR156. The MADS-domain protein SUPPRESSOR OF OVEREXPRESSION OF CONSTANS1 (SOC1) is encoded by another direct target of FLC, and cooperates with SPL15 to activate target genes such as FRUITFULL and MIR172B. (B) A type II coherent feed-forward loop regulates expression of the positive floral regulator TARGET OF FLC AND SVP1 (TFS1). FLC and SVP directly repress TFS1 transcription and that of its positive activator SOC1. Activation of TFS1 expression in the inflorescence meristem also involves SPL9.
Paper: Gene regulatory networks controlled by FLOWERING LOCUS C that confer variation in seasonal flowering and life history. Eva Madrid, et al. J Exp Bot. 2021 Jan 1;72(1):4-14. PMC7816851, F1
Pathway figure: Gene regulatory network controlled by FLC
